DNA repair protein RecO (recO, b2565, UniProt P0A7H3)

Organism: Escherichia coli K-12 MG1655
General function: DNA repair
Specific function: Involved in DNA repair and RecF pathway recombination.

Gene Ontology:
Function: DNA recombination; DNA repair